enabled by NPL4 Scer
Organism: Saccharomyces cerevisiae S288C
Type: Gene Ontology causal activity model

Activities in causal order:
1. activity of NPL4 [mutant phenotype: PMID 36125415]
   is causally upstream of or within step 2 (endocytic recycling) [mutant phenotype: PMID 36125415]

2. endocytic recycling

Gene products: NPL4